Curated chemical-gene interactions, Comparative Toxicogenomics Database
Organism: Danio rerio

Effects on cell and tissue processes:
- the compound results in decreased embryo development, in Embryo, Nonmammalian (PMID 22560901)

Compound: Cycloheximide (MeSH D003513)
